Curated chemical-gene interactions, Comparative Toxicogenomics Database
Organism: Homo sapiens

The compound results in decreased expression of protein:
- ANGPT2, PCNA, VEGFA (PMID 16681930)
- BCL2L1, CDC25C, MCL1 (PMID 21266192)
- CCNB1, SIRT7 (PMID 34272796)
- BCL2 (PMID 29193574)

The compound results in increased phosphorylation of protein:
- BCL2, CDKN1A, CHEK1, CHEK2, MAPK8 (PMID 21266192)
- MAPK1, MAPK3 (PMID 21075198)
- EIF2S1 (PMID 34272796)
- MAPK9 (PMID 29193574)

The compound results in increased expression of protein:
- ATF4, DDIT3, ERN1 (PMID 34272796)
- BAD, BAX, FAS (PMID 21266192)
- THBS1, TIMP2 (PMID 16681930)

The compound results in increased expression of protein modified form:
- BID, CASP3, CASP8, CASP9 (PMID 29193574)
- H2AX, PARP1 (PMID 34272796)

The compound results in decreased expression of mRNA:
- SIRT2, SIRT6, SIRT7 (PMID 34272796)
- ANGPT2, VEGFA (PMID 16681930)

The compound results in increased activity of protein:
- CASP3, CASP8, CASP9 (PMID 20040369)

The compound results in decreased phosphorylation of protein:
- STAT3, STAT5A, STAT5B (PMID 21266192)

The compound results in increased expression of protein alternative form:
- BAK1, BCL2L11 (PMID 29193574)

The compound results in increased expression of mRNA:
- TIMP2 (PMID 16681930)

Interactions in context:
- [the compound co-treated with Paclitaxel] results in increased expression of ATF4 protein (PMID 34272796)
- Paclitaxel promotes the reaction [the compound results in increased expression of ATF4 protein] (PMID 34272796)
- SIRT7 protein inhibits the reaction [[the compound co-treated with Paclitaxel] results in increased expression of ATF4 protein] (PMID 34272796)
- [Paclitaxel results in decreased susceptibility to the compound] which results in increased expression of AURKA protein (PMID 34272796)
- Paclitaxel promotes the reaction [the compound results in increased expression of CASP3 protein modified form] (PMID 34272796)
- U 0126 inhibits the reaction [the compound results in increased expression of CASP3 protein modified form] (PMID 29193574)
- Paclitaxel promotes the reaction [the compound results in increased expression of CASP8 protein modified form] (PMID 34272796)
- U 0126 inhibits the reaction [the compound results in increased expression of CASP8 protein modified form] (PMID 29193574)
- Paclitaxel promotes the reaction [the compound results in increased expression of CASP9 protein modified form] (PMID 34272796)
- Paclitaxel promotes the reaction [the compound results in decreased expression of CCNB1 protein] (PMID 34272796)
- Paclitaxel promotes the reaction [the compound results in decreased expression of CDC25C protein] (PMID 34272796)
- [the compound co-treated with Paclitaxel] results in increased expression of DDIT3 protein (PMID 34272796)
- Paclitaxel promotes the reaction [the compound results in increased expression of DDIT3 protein] (PMID 34272796)
- SIRT7 protein inhibits the reaction [[the compound co-treated with Paclitaxel] results in increased expression of DDIT3 protein] (PMID 34272796)
- [the compound co-treated with Paclitaxel] results in increased phosphorylation of EIF2S1 protein (PMID 34272796)
- Paclitaxel promotes the reaction [the compound results in increased phosphorylation of EIF2S1 protein] (PMID 34272796)
- SIRT7 protein inhibits the reaction [[the compound co-treated with Paclitaxel] results in increased phosphorylation of EIF2S1 protein] (PMID 34272796)
- Paclitaxel promotes the reaction [the compound results in increased expression of ERN1 protein] (PMID 34272796)
- Paclitaxel promotes the reaction [the compound results in increased expression of H2AX protein modified form] (PMID 34272796)
- 2-(2-amino-3-methoxyphenyl)-4H-1-benzopyran-4-one inhibits the reaction [the compound inhibits the reaction [[Ionomycin co-treated with Tetradecanoylphorbol Acetate] results in increased secretion of IL2 protein]] (PMID 21075198)
- the compound inhibits the reaction [[Ionomycin co-treated with Tetradecanoylphorbol Acetate] results in increased secretion of IL2 protein] (PMID 21075198)
- SB 203580 inhibits the reaction [the compound inhibits the reaction [[Ionomycin co-treated with Tetradecanoylphorbol Acetate] results in increased secretion of IL2 protein]] (PMID 21075198)
- [the compound co-treated with Paclitaxel] results in increased cleavage of PARP1 protein (PMID 34272796)
- Paclitaxel promotes the reaction [the compound results in increased expression of PARP1 protein modified form] (PMID 34272796)
- SIRT7 protein inhibits the reaction [[the compound co-treated with Paclitaxel] results in increased cleavage of PARP1 protein] (PMID 34272796)
- [the compound co-treated with Paclitaxel] results in decreased expression of and affects the localization of SIRT7 protein (PMID 34272796)
- [the compound co-treated with Paclitaxel] results in decreased expression of SIRT7 mRNA (PMID 34272796)
- Paclitaxel promotes the reaction [the compound results in decreased expression of SIRT7 mRNA] (PMID 34272796)
- Paclitaxel promotes the reaction [the compound results in decreased expression of SIRT7 protein] (PMID 34272796)

Effects on cell and tissue processes:
- the compound results in decreased activation of protein kinase B activity, in Nasopharynx, Cell Line, Tumor (PMID 29193574)
- the compound results in decreased cell aggregation, in Prostate, Cell Line, Tumor (PMID 34272796)
- Paclitaxel promotes the reaction [the compound results in decreased cell aggregation], in Prostate, Cell Line, Tumor (PMID 34272796)
- the compound results in increased negative regulation of cell population proliferation, in Nasopharynx, Cell Line, Tumor (PMID 29193574)
- the compound results in increased negative regulation of cell population proliferation, in Prostate, Cell Line, Tumor (PMID 34272796)
- Paclitaxel promotes the reaction [the compound results in increased negative regulation of cell population proliferation], in Prostate, Cell Line, Tumor (PMID 34272796)
- the compound results in increased negative regulation of G2/M transition of mitotic cell cycle, in Prostate, Cell Line, Tumor (PMID 34272796)
- Paclitaxel promotes the reaction [the compound results in increased negative regulation of G2/M transition of mitotic cell cycle], in Prostate, Cell Line, Tumor (PMID 34272796)
- the compound results in increased negative regulation of mitotic cell cycle, in Nasopharynx, Cell Line, Tumor (PMID 29193574)
- the compound results in increased negative regulation of p38MAPK cascade, in Nasopharynx, Cell Line, Tumor (PMID 29193574)
- [the compound co-treated with Paclitaxel] results in increased negative regulation of protein localization to nucleus, in Prostate, Cell Line, Tumor (PMID 34272796)
- [[the compound co-treated with Paclitaxel] results in increased negative regulation of protein localization to nucleus] which affects the localization of SIRT7 protein, in Prostate, Cell Line, Tumor (PMID 34272796)
- the compound results in increased negative regulation of protein localization to nucleus, in Prostate, Cell Line, Tumor (PMID 34272796)
- [the compound results in increased negative regulation of protein localization to nucleus] which affects the localization of SIRT7 protein, in Prostate, Cell Line, Tumor (PMID 34272796)
- benzyloxycarbonyl-valyl-alanyl-aspartic acid inhibits the reaction [[the compound co-treated with Paclitaxel] results in increased positive regulation of apoptotic process], in Prostate, Cell Line, Tumor (PMID 34272796)
- [the compound co-treated with Paclitaxel] results in increased positive regulation of apoptotic process, in Prostate, Cell Line, Tumor (PMID 34272796)
- the compound results in increased positive regulation of apoptotic process, in Nasopharynx, Cell Line, Tumor (PMID 29193574)
- the compound results in increased positive regulation of apoptotic process, in Prostate, Cell Line, Tumor (PMID 34272796)
- Paclitaxel promotes the reaction [the compound results in increased positive regulation of apoptotic process], in Prostate, Cell Line, Tumor (PMID 34272796)
- SIRT7 protein inhibits the reaction [[the compound co-treated with Paclitaxel] results in increased positive regulation of apoptotic process], in Prostate, Cell Line, Tumor (PMID 34272796)
- the compound results in increased positive regulation of ERK1 and ERK2 cascade, in Nasopharynx, Cell Line, Tumor (PMID 29193574)
- [the compound co-treated with Paclitaxel] results in increased positive regulation of response to endoplasmic reticulum stress, in Prostate, Cell Line, Tumor (PMID 34272796)
- the compound results in increased positive regulation of response to endoplasmic reticulum stress, in Prostate, Cell Line, Tumor (PMID 34272796)
- SIRT7 protein inhibits the reaction [[the compound co-treated with Paclitaxel] results in increased positive regulation of response to endoplasmic reticulum stress], in Prostate, Cell Line, Tumor (PMID 34272796)

Compound: norcantharidin (MeSH C069741)
